One subsystem of iEC1349_Crooks, a genome-scale metabolic model of Escherichia coli ATCC 8739: 16 reactions and 20 genes.
The model file names no subsystems; reactions are grouped by the subsystem or pathway that their identifiers have in BiGG, VMH, KEGG or MetaCyc, so a group may be only a fragment of its pathway.

1. 4-(2-Aminoethyl)-1,2-benzenediol:oxygen oxidoreductase(deaminating)(flavin-containing), EC 1.4.3.4, 1.4.9.2, 1.4.3.21, 1.4.99.4
   Dopamine + H2O + O2 → 3,4-Dihydroxyphenylacetaldehyde + Hydrogen peroxide + Ammonium  (periplasm)
   Genes: tynA [ECOLC_RS12150]

2. Allantoinase, EC 3.5.2.5
   Allantoin + H2O → Allantoate + H+  (cytosol)
   Genes: ECOLC_RS16740

3. Cyanate aminohydrolase, EC 4.2.1.104
   Cyanate + 3 H+ + Bicarbonate → 2 CO2 + Ammonium  (cytosol)
   Genes: ECOLC_RS17645

4. Oxamate transcarbamoylase, EC 2.1.3.5
   Oxalureate + Phosphate → Carbamoyl phosphate + Oxamate  (cytosol)

5. Carbamate kinase, EC 2.7.2.2
   ATP + CO2 + Ammonium ⇌ ADP + Carbamoyl phosphate + 2 H+  (cytosol)
   Genes: ECOLC_RS16685 or ECOLC_RS17725 or ECOLC_RS04440

6. Phenethylamine oxidase, EC 1.4.3.4, 1.4.3.22, 1.4.3.21, 1.4.3.6
   H2O + O2 + Phenethylamine → Hydrogen peroxide + Ammonium + Phenylacetaldehyde  (periplasm)
   Genes: tynA [ECOLC_RS12150]

7. NADH:flavorubredoxin oxidoreductase, EC 1.7.1.14
   H+ + NADH + 2 Nitric oxide → H2O + Nitrous oxide + NAD+  (cytosol)
   Genes: ECOLC_RS05340 and ECOLC_RS05335

8. Nitrate reductase (Menaquinol-8) (periplasm), EC 1.7.99.4
   Menaquinol 8 [cytosol] + Nitrate [periplasm] → H2O [periplasm] + Menaquinone 8 [cytosol] + Nitrite [periplasm]
   Genes: (napB [ECOLC_RS07750] and ECOLC_RS07735) and ECOLC_RS07755

9. Nitrite Reductase (Menaquinole-8, periplasm)
   2 H+ [periplasm] + 3 Menaquinol 8 [cytosol] + Nitrite [periplasm] → 2 H2O [periplasm] + 3 Menaquinone 8 [cytosol] + Ammonium [periplasm]
   Genes: ECOLC_RS21280 and ECOLC_RS21275 and ECOLC_RS21270 and ECOLC_RS21265

10. Nitrite Reductase (Ubiquinole-8, periplasm)
   2 H+ [periplasm] + Nitrite [periplasm] + 3 Ubiquinol-8 [cytosol] → 2 H2O [periplasm] + Ammonium [periplasm] + 3 Ubiquinone-8 [cytosol]
   Genes: ECOLC_RS21280 and ECOLC_RS21275 and ECOLC_RS21270 and ECOLC_RS21265

11. Nitrate reductase (Ubiquinol-8)
   Nitrate [periplasm] + Ubiquinol-8 [cytosol] → H2O [periplasm] + Nitrite [periplasm] + Ubiquinone-8 [cytosol]
   Genes: (napB [ECOLC_RS07750] and ECOLC_RS07735) and ECOLC_RS07755 and ECOLC_RS07740 and ECOLC_RS07745

12. Nitric oxide dioxygenase, EC 1.14.12.17
   NADH + 2 Nitric oxide + 2 O2 → H+ + NAD+ + 2 Nitrate  (cytosol)
   Genes: ECOLC_RS06060

13. Nitric oxide dioxygenase, EC 1.14.12.17
   NADPH + 2 Nitric oxide + 2 O2 → H+ + NADP+ + 2 Nitrate  (cytosol)
   Genes: ECOLC_RS06060

14. Tyramine:oxygen oxidoreductase(deaminating)(flavin-containing) (periplasm), EC 1.4.3.4, 1.4.3.22, 1.4.9.2, 1.4.3.21, 1.4.99.4
   H2O + O2 + Tyramine → 4-Hydroxyphenylacetaldehyde + Hydrogen peroxide + Ammonium  (periplasm)
   Genes: tynA [ECOLC_RS12150]

15. Ureidoglycolate hydrolase, EC 3.5.3.19, 3.5.1.116
   H2O + 2 H+ + (-)-Ureidoglycolate → CO2 + Glyoxylate + 2 Ammonium  (cytosol)
   Genes: ECOLC_RS16770

16. Allophanate hydrolase, EC 3.5.1.54
   Allophanate + H2O + 3 H+ → 2 CO2 + 2 Ammonium  (cytosol)
   Genes: ECOLC_RS15820

Genes: tynA, ECOLC_RS16740, ECOLC_RS17645, ECOLC_RS21280, ECOLC_RS21275, ECOLC_RS21270, ECOLC_RS21265, ECOLC_RS05340, ECOLC_RS05335, napB, ECOLC_RS07735, ECOLC_RS07755, ECOLC_RS07740, ECOLC_RS07745, ECOLC_RS06060, ECOLC_RS16770, ECOLC_RS15820, ECOLC_RS16685, ECOLC_RS17725, ECOLC_RS04440

Subsystem: Nitrogen metabolism